EC 1.13.11.B6: linoleate 9/13-lipoxygenase (BRENDA) (part 2 of 2)

Jerneren, F.; Eng, F.; Hamberg, M.; Oliw, E.H. Linolenate 9R-dioxygenase and allene oxide synthase activities of Lasiodiplodia theobromae (2012), Lipids, 47, 65-73.
Organisms: Lasiodiplodia theobromae, Lasiodiplodia theobromae 2334, Lasiodiplodia theobromae CBS 117454, Lasiodiplodia theobromae CBS 122127
Natural substrates and products: (9Z,12Z)-octadeca-9,12-dienoic acid + O2 -> (12Z)-9-hydroxy-10-oxo-12-octadecenoic acid (i.e. linoleic acid; product: the alpha-ketol is the main metabolite formed from (9R)-hydroperoxyoctadecadienoic acid) [Lasiodiplodia theobromae, Lasiodiplodia theobromae 2334, Lasiodiplodia theobromae CBS 117454, Lasiodiplodia theobromae CBS 122127]; (9Z,12Z,15Z)-octadeca-9,12,15-trienoic acid + O2 -> (9R,10E,12Z,15Z)-9-hydroperoxyoctadeca-10,12,15-trienoic acid + (9Z,12Z,15Z)-9-hydroxy-10-oxooctadeca-12,15-dienoic acid (i.e. alpha-linoleic acid) [Lasiodiplodia theobromae, Lasiodiplodia theobromae 2334, Lasiodiplodia theobromae CBS 117454, Lasiodiplodia theobromae CBS 122127]; all-cis-9,12,15-octadecatrienoic acid + O2 -> (9R)-hydroperoxy-(10E,12Z,15Z)-octadecatrienoic acid + 9-hydroxy-10-oxo-(12Z,15Z)-octadecadienoic acid (i.e. alpha-linoleic acid) [Lasiodiplodia theobromae, Lasiodiplodia theobromae 2334, Lasiodiplodia theobromae CBS 117454, Lasiodiplodia theobromae CBS 122127]; all-cis-9,12-octadecadienoic acid + O2 -> 9-hydroxy-10-oxo-12Z-octadecenoic acid (i.e. linoleic acid; product: the alpha-ketol is the main metabolite formed from 9R-hydroperoxyoctadecadienoic acid) [Lasiodiplodia theobromae]
Substrates and products: the putative 9R-dioxygenase catalyzes stereospecific removal of the 11R hydrogen followed by suprafacial attack of dioxygen at C-9 [Lasiodiplodia theobromae, Lasiodiplodia theobromae 2334, Lasiodiplodia theobromae CBS 117454, Lasiodiplodia theobromae CBS 122127]
Function: fatty acid composition of Lasiodiplodia theobromae determined by GC-MS analysis after hydrolysis, overview [Lasiodiplodia theobromae]; fatty acid composition ofLasiodiplodia theobromae determined by GC-MS analysis after hydrolysis, overview [Lasiodiplodia theobromae]
Localisation: microsome [Lasiodiplodia theobromae]
Source tissue: mycelium [Lasiodiplodia theobromae]
pH optimum: 7.4 (assay at) [Lasiodiplodia theobromae]
Names used: linolenate 9R-dioxygenase [Lasiodiplodia theobromae]

Schiller, D.; Contreras, C.; Vogt, J.; Dunemann, F.; Defilippi, B.G.; Beaudry, R.; Schwab, W. A dual positional specific lipoxygenase functions in the generation of flavor compounds during climacteric ripening of apple (2015), Hortic. Res., 2, 15003-15015 .
Organisms: Malus domestica
Protein: LOX2a (S4UKU4), LOX1a (S4UL92) (LOX2a (S4UKU4): LOX2:Md:2a; LOX1a (S4UL92): LOX1:Md:1a)
Natural substrates and products: linoleate + O2 -> (9R,10E,12Z)-9-hydroperoxy-10,12-octadecadienoate + (9Z,11E,13R)-13-hydroperoxy-9,11-octadecadienoate; linoleate + O2 -> 9-hydroperoxy-10,12-octadecadienoate + 13-hydroperoxy-9,11-octadecadienoate; linolenate + O2 -> ?
Substrates and products: regio- and stereospecificity analysis of isozyme substrate specificity, recombinant LOX1:Md:1a, LOX1:Md:1c, LOX2:Md:2a and LOX2:Md:2b isozymes show 13/9-LOX, 9-LOX, 13/9-LOX and 13-LOX activity with linoleic acid, respectively. While products of LOX1:Md:1c and LOX2:Md:2b are S-configured, LOX1:Md:1a and LOX2:Md:2a form 13(R)-hydroperoxides as major products. Oxygenation in the carbon backbone of linoleic acid occurs either at carbon atom 9 (9-LOX) or 13 (13-LOX), forming the corresponding hydroperoxy derivatives, respectively. LOX enzymes are not perfectly specific and biocatalysts that produce more than 10% of the alternative regio-isomer are called dual positional specific LOX
KM: Michaelis-Menten kinetics
Function: evolution (DNA and amino acid sequence determination and analysis of LOX1 and LOX2 isozymes, phylogenetic analysis, only LOX1:Md:1a exhibits a glycine residue (Gly567) responsible for dual positional specificity and (R)-LOX activity); metabolism (the enzyme is involved in the LOX pathway, overview); structure homology modeling; physiological function (lipoxygenase (LOX) is an important contributor to the formation of aroma-active C6 aldehydes in apple (Malus3domestica) fruit upon tissue disruption, role in autonomously produced aroma volatiles from intact tissue, overview. The genetic association with a quantitative trait locus for fruit ester and the remarkable agreement in regio- and stereoselectivity of the LOX1:Md:1a reaction with the overall LOX activity found in mature apple fruits, suggest a major physiological function of LOX1:Md:1a during climacteric ripening of apples. While isozymes LOX1:Md:1c, LOX2:Md:2a, and LOX2:Md:2b may contribute to aldehyde production in immature fruit upon cell disruption isozyme, LOX1:Md:1a probably regulates the availability of precursors for ester production in intact fruit tissue. Both 9- and 13-hydroperoxides can be catabolized to aroma-active volatile aldehydes by hydroperoxide lyase. Only 13-LOX activity contributes to the apple aroma due to the formation of precursors of C6 volatile compounds. The dioxygenation of PUFAs by 9- and 13-LOX activity forms precursors for important phytooxylipins with functions in plant defense, wound signaling, senescence and fruit ripening)
Localisation: not in chloroplasts
Source tissue: fruit (expression analysis of isozymes); fruit (high expression level of isozyme MdLOX1a gene in stored apple fruit, expression analysis of isozymes); no visible PCR bands from isozymes MdLOX1d, MdLOX4a, MdLOX5d, MdLOX5e and MdLOX9a during fruit development
Variants: G567A (site-directed mutagenesis, the mutant converts the dual positional specific LOX1:Md:1a to an enzyme with a high specificity for 9(S)-hydroperoxide formation); G567A (site-directed mutagenesis, the mutant converts the dual positional specific LOX1:Md:1a to an enzyme with a high specificity for 9(S)-hydroperoxide formation, mutant substrate specificity compared to the wild-type enzyme, chiral analysis); I566F (site-directed mutagenesis, inactive mutant); I578L (site-directed mutagenesis, mutant substrate specificity compared to the wild-type enzyme, chiral analysis); L572I (site-directed mutagenesis, inactive mutant); mutants Arg268Ala, Gly567Ala, Ile578Leu and Val582Phe show high substrate conversion rates of linoleate, linolenate and arachidonate (60%-100% of wild-type LOX1:Md:1a activity with linoleate). Substrate specificity of mutants, overview; R268A (site-directed mutagenesis, mutant substrate specificity compared to the wild-type enzyme, chiral analysis); V582F (site-directed mutagenesis, mutant substrate specificity compared to the wild-type enzyme, chiral analysis)
Subunits: x * 101500, recombinant His-tagged isozyme LOX1a, SDS-PAGE; x * 106500, recombinant His-tagged isozyme LOX2a, SDS-PAGE
pH optimum: 6; 7
pH range: 4.5-8 (over 60% of maxmal activity within this range); 5-7.5 (over 80% of maximal activity in a broad pH range with sharply decreasing relative activity below pH 5.0 and above pH 7.5)
Temperature optimum: 35 °C; 45 °C
Temperature range: 15-45 °C (isozyme LOX2:Md:2a shows negligible activity at temperatures higher than 45°C); 15-55 °C (isozyme LOX1:Md:1a shows a rather narrow optimum at 45°C with rapidly decreasing activity at lower or higher temperatures, but high residual activity at 55°C)
Cloning: gene LOX1a, RT-PCR and real-time quantitative PCR expression analysis, 22 putative LOX genes in apple, gene expression analysis throughout ripening reveals that only six LOXs are expressed in a ripening-dependent manner, overview. DNA and amino acid sequence determination and analysis, recombinant expression of N-terminally His-tagged or untagged LOX genes endoing for isozymes LOX1:Md:1a, L, X1:Md:1c, LOX2:Md:2a, and LOX2:Md:2b, containing an enterokinase cleavage recognition site in the first case, in Saccharomyces cerevisiae strain INVSc1, recombinant expression of YFP-tagged enzyme; gene LOX2a, RT-PCR and real-time quantitative PCR expression analysis, 22 putative LOX genes in apple, gene expression analysis throughout ripening reveals that only six LOXs are expressed in a ripening-dependent manner, overview. DNA and amino acid sequence determination and analysis, recombinant expression of N-terminally His-tagged or untagged LOX genes endoing for isozymes LOX1:Md:1a, L, X1:Md:1c, LOX2:Md:2a, and LOX2:Md:2b, containing an enterokinase cleavage recognition site in the first case, in Saccharomyces cerevisiae strain INVSc1, recombinant expression of YFP-tagged enzyme
Purification: recombinant His-tagged enzymes from Saccharomyces cerevisiae strain INVSc1 by nickel affinity chromatographyand ultrafiltration
Names used: dual positional specific LOX; linoleate oxygen oxidoreductase; lipoxygenase; LOX; LOX1:Md:1a; LOX1a; LOX2:Md:2a; LOX2a